2010107E04Rik: innate immunity interactions
Curated in InnateDB. Organism: Mus musculus.

- 2010107E04Rik interacts with Tal1 (physical association; 2010107E04Rik dna). chromatin immunoprecipitation assay, hematopoietic progenitor cell, hematopoietic cell line, PMID 19346495